One subsystem of OptFlux repository model iMA871, a genome-scale metabolic model of an organism that the file does not name: 3 reactions and 7 genes.

reaction | equation | compartment | EC | gene rule | PMID
alpha-galactosidase | Stachyose_C24H42O21 + H2O_H2O <-> D-Galactose_C6H12O6 + Raffinose_C18H32O16 | extracellular | 3.2.1.22 | (((((g212736 or g212736) or g172232) or g207264) or g37736) or g39180) or g185285 | -
alpha-galactosidase | Raffinose_C18H32O16 + H2O_H2O <-> D-Galactose_C6H12O6 + Sucrose_C12H22O11 | extracellular | 3.2.1.22 | (((((g212736 or g212736) or g172232) or g207264) or g37736) or g39180) or g185285 | -
Invertase (suc1) | Sucrose_C12H22O11 + H2O_H2O -> alpha-D-Glucose_C6H12O6 + D-Fructose_C6H12O6 | extracellular | 3.2.1.26 | g198063 | -

Subsystem: Stachyose / Raffinose / Sucrose degradation